EC 2.4.2.4: thymidine phosphorylase (BRENDA) (part 2 of 13)
Reaction: thymidine + phosphate = thymine + 2-deoxy-alpha-D-ribose 1-phosphate
Natural substrates and products in Homo sapiens: thymine + 2-deoxy-D-ribose 1-phosphate -> thymidine + phosphate (enzyme also catalyzes the nucleoside deoxyribosyltransferase reaction with pyrimidine deoxyribonucleosides, ec2.4.2.6) [Zimmerman 1964b]; thymidine + phosphate -> thymine + 2-deoxy-D-ribose 1-phosphate (intact platelets degrade thymidine but are not able to synthesize thymidine from thymine) [Desgranges 1981]; identical to platelet-derived endothelial cell growth factor [Pizzorno 2002, Sumizawa 1993]; angiogenic activity [Pizzorno 2002, de Bruin 2003, Miyadera 1995a, Klein 2001, Focher 2001, Yang 2002]; thymine + 2-deoxy-D-ribose 1-phosphate -> thymidine + phosphate [de Bruin 2003, Finnis 1993, Miyadera 1995a]; mitogenic effect, promotes endothelial cell proliferation [Finnis 1993]; thymine + 2-deoxy-D-ribose 1-phosphate -> thymidine + phosphate (degradation of uridine in tumor specimen) [Liu 1998]; role in thymidine metabolism, homeostasis, development and regeneration of central nervous system and formation of blood/brain barrier [Focher 2001]; thymine + 2-deoxy-D-ribose 1-phosphate -> thymidine + phosphate (enzyme is enantioselective, acts only on the naturally occurring D-thymidine and some D-thymidine analogs, but not on their L-counterparts) [Focher 2001]; formation of blood/brain barrier and repair following brain injury [Yang 2002]; thymidine + phosphate -> thymine + 2-deoxy-D-ribose 1-phosphate (the enzyme confers resistance to apoptosis induced by hypoxia. The enzymatic degradation of thymidine by thymidine phosphorylase is required for the inhibition of hypoxia-induced apoptosis. The enzyme can confer resistance to apoptosis in addition to its angiogenic activity. The enzyme must play some role in the development or malignancy of tumors. Involved in invasion and metastasis of some solid tumors) [Akiyama 2004]; thymidine + phosphate -> thymine + 2-deoxy-D-ribose 1-phosphate (the enzyme plays a crucial role in intratumoral angiogenesis, which occurs in the early phase of ovarian cancer, or influences angiogenesis indirectly) [Miszczak-Zaborska 2004]; important role in nucleoside metabolism, implicated in angiogenesis and apoptosis [El Omari 2006]; expression of PD-ECGF/TP may play an important role in the progression of solid tumors [Jeung 2006]; thymidine phosphorylase and uridine phosphorylase contribute in the conversion of 5'-deoxy-5-fluorouridine into 5-fluorouracil and the conversion of 5-fluorouracil into its active metabolites in peripheral blood mononuclear cell, but thymidine phosphorylase seems to be the most important enzyme for these reactions in PBMC [Temmink 2006]
Natural substrates and products in Homo sapiens: thymidine + phosphate <=> thymine + 2-deoxy-alpha-D-ribose 1-phosphate [Nakajima 2009, Mitsiki 2009, Bronckaers 2009a, Birck 2009, Miszczak-Zaborska 2008, Bronckaers 2009b, Deves 2014, Bera 2016, Zhao 2018, Tampellini 2018, Oh 2019, de Moura Sperotto 2019, Oh 2018]; thymidine + phosphate -> thymine + 2-deoxy-alpha-D-ribose 1-phosphate [Jain 2010, Bakker 2010, Ko 2014, Bera 2013, Bajaj 2021, Li 2020, Li 2021]; thymidine + phosphate -> thymine + 2-deoxy-alpha-D-ribose 1-phosphate (product: 2-deoxy-alpha-D-ribose 1-phosphate strongly promoted neovascularization) [Pula 2009]; thymidine phosphorylase is identical with platelet-derived endothelial cell growth factor, PD-ECGF, which promotes angiogenesis. The mechanism of endometrial angiogenesis involves thymidine phosphorylase and stimulation by ovarian steroids of production of angiogenic regulators by endometrial epithelium and stroma which then act on the endothelium [Miszczak-Zaborska 2008]; 5-fluorouracil + 2-deoxy-alpha-D-ribose 1-phosphate -> 5-fluoro-2'-deoxyuridine + phosphate (the enzyme converts 5-fluorouracil to 5-fluoro-2'-deoxyuridine, activating the prodrug, overview. This action can only take place if there is enough co-substrate. 5-Fluorouracil prodrugs and metabolism, detailed overview; product: 5-fluoro-2'-deoxyuridine is further converted by thymidine kinase to 5-fluoro-2'-deoxyuridine 5'-monophosphate) [Bronckaers 2009b]; the enzyme stimulates formation of focal adhesions and the phosphorylation of Tyr397 of focal adhesion kinase, and it induces the expression and/or secretion of other angiogenic factors, overview. Thymidine phosphorylase promotes tumor growth and metastasis by preventing apoptosis and inducing angiogenesis, detailed overview. As gliostatin from fibroma cells, the enzyme inhibits the growth of both astrocytes and glial tumor cells [Bronckaers 2009b]; thymine + 2-deoxy-alpha-D-ribose 1-phosphate <=> thymidine + phosphate [Bajaj 2018, Zaman 2019b]
Substrates and products in Homo sapiens: the enzyme in some tissues also catalyzes deoxyribonucleosyltransferase reaction of the type catalyzed by EC 2.4.2.6: 2-deoxy-D-ribosyl-base1 + base2 = 2-deoxy-D-ribosyl-base2 + base1 [Zimmerman 1964a, Zimmerman 1964b]; thymidine + phosphate <=> thymine + 2-deoxy-D-ribose 1-phosphate [Zimmerman 1964a, Pizzorno 2002, Klein 2001, Yang 2002, Ikeda 2008, Pomeisl 2008a, Gunningham 2007]; uridine + phosphate -> uracil + ribose 1-phosphate [Zimmerman 1964a, Liu 1998]; 1-(tetrahydro-2-furanyl)-5-fluorouracil + phosphate -> ? (i.e. Tegafur) [Sugata 1986, Focher 2001]; 5'-deoxy-5-fluorouridine + phosphate -> 5-fluorouracil + 5-deoxyribose-1-phosphate (5'-DFUR) [Sugata 1986]; the phosphorolytic acitvities towards thymidine, 5'-deoxy-5-fluorouridine and 1-(tetrahydro-2-furanyl)-5-fluorouracil remain closely parallel during purification [Sugata 1986]; thymidine + phosphate -> thymine + 2-deoxy-D-ribose 1-phosphate [Zimmerman 1964b, Kubilus 1978, el Kouni 1993, de Bruin 2003, Finnis 1993, Miszczak-Zaborska 2004, Liekens 2004, van Kuilenburg 2005, McNally 2007, Liekens 2006, Oberemm 2005, Liekens 2007, Bartsch 2007, Graham-Cole 2007, Guarcello 2008, Layman 2007, Chen 2008, Stoebner 2008, Nencka 2007, Kocakova 2007, Mazurek 2008, Grierson 2007, Pomeisl 2008b, Bijnsdorp 2008]; bromodeoxyuridine + phosphate -> bromouracil + 2-deoxy-D-ribose [Desgranges 1981]; deoxyuridine + phosphate -> uracil + 2-deoxy-D-ribose 1-phosphate (1.2-1.4 times the rate of thymidine at pH 5.7) [Desgranges 1981]; fluorodeoxyuridine + phosphate -> fluorouracil + 2-deoxy-D-ribose [Desgranges 1981]; iododeoxyuridine + phosphate -> iodouracil + 2-deoxy-D-ribose [Desgranges 1981]; purine deoxyribonucleosides are no substrates [Desgranges 1981]; thymidine + arsenate -> ? [Desgranges 1981]; thymidine + phosphate => thymine + 2-deoxy-D-ribose 1-phosphate [Desgranges 1981]; deoxythymidine + phosphate -> thymine + 2-deoxy-D-ribose 1-phosphate [Kubilus 1978, Liekens 2004]; deoxyuridine + phosphate -> uracil + 2-deoxy-D-ribose 1-phosphate [Kubilus 1978, Graham-Cole 2007]; no substrate: deoxycytidine [Kubilus 1978]; 5'-deoxy-5-fluorouridine + phosphate -> 5-fluorouracil + 5-deoxyribose-1-phosphate [el Kouni 1993, Focher 2001, Liekens 2007]; 5-fluoro-2'-deoxyuridine + phosphate -> 5-fluorouracil + 2-deoxyribose-1-phosphate [el Kouni 1993, Yang 2002]; 5-fluorouridine + phosphate -> 5-fluorouracil + ribose 1-phosphate [el Kouni 1993, Kobayashi 2007]; thymidine + phosphate -> thymine + 2-deoxy-D-ribose 1-phosphate (enzyme is enantioselective, acts only on the naturally occurring D-thymidine and some D-thymidine analogs, but not on their L-counterparts) [Focher 2001]
Substrates and products in Homo sapiens: deoxyuridine + phosphate <=> uracil + 2-deoxy-D-ribose 1-phosphate [Yang 2002]; 5-nitro-2'-deoxyuridine + phosphate -> 5-nitrouracil + 2-deoxy-D-ribose 1-phosphate [Reigan 2005, Reigan 2008, Panova 2008a]; 5-fluoro-2'-deoxyuridine + phosphate -> 5-fluorouracil + 2-deoxy-D-ribose 1-phosphate [Temmink 2007, Miyake 2007, Ranieri 2007]; 5-fluorouridine + phosphate -> 5-fluorouracil + D-ribose 1-phosphate [Temmink 2007, Hua 2007]; molecular modeling based on an X-ray structure of human TP indicates that TP is likely to be mechanistically similar to all other natural members of the class in proceeding through a a oxacarbenium-like transition state or states [Edwards 2006]; 5'-deoxy-5-fluorouridine + phosphate -> 5-fluorouracil + 5-deoxy-D-ribose 1-phosphate [Ogiuchi 2008, Ijuin 2007, Puglisi 2008, Soong 2008, Andreetta 2008, Chen 2008, Saif 2007b]; 5-fluoro-2'-deoxyuridine + phosphate <=> 5-fluorouracil + 2-deoxyribose-1-phosphate [Liekens 2007]; 5'-deoxy-5'-fluorothymidine + phosphate -> thymine + 5-fluoro-2,5-dideoxy-D-ribose 1-phosphate [Grierson 2007, Bijnsdorp 2008]; uridine + phosphate -> uracil + D-ribose 1-phosphate [Pomeisl 2008b]; 3-fluorothymidine + phosphate -> 3-fluorothymine + 2-deoxy-D-ribose 1-phosphate [Bijnsdorp 2008]; thymidine + phosphate <=> thymine + alpha-D-deoxyribose 1-phosphate [Fujimoto 2007]; thymidine + phosphate <=> thymine + 2-deoxy-alpha-D-ribose 1-phosphate (the enzyme catalyzes the reversible cleavage of the glycosidic bond of pyrimidine 2'-deoxynucleotides, most likely through SN2-like transition state involving nucleobase, 2'-deoxyribose and phosphate. The active site consists of residues His116, Ser117, Leu148, Arg202, Val208, Ile214, Lys221 and Val241) [Mitsiki 2009]; thymidine + phosphate <=> thymine + 2-deoxy-alpha-D-ribose 1-phosphate (Asp203 plays an important role to afford the substrate-binding site loop stabilization that is required for efficient enzyme catalysis) [Bronckaers 2009a]; thymidine + phosphate -> thymine + 2-deoxy-alpha-D-ribose 1-phosphate [Pula 2009]; 2'-deoxy-5-nitrouridine + phosphate -> 5-nitrouracil + 2-deoxy-alpha-D-ribose 1-phosphate [Birck 2009]; 5-fluorouracil + 2-deoxy-alpha-D-ribose 1-phosphate -> 5-fluoro-2'-deoxyuridine + phosphate (the enzyme converts 5-fluorouracil to 5-fluoro-2'-deoxyuridine, activating the prodrug, overview. This action can only take place if there is enough co-substrate) [Bronckaers 2009b]; thymidine + phosphate <=> thymine + 2-deoxy-alpha-D-ribose 1-phosphate (Asp203 plays an important role for loop stabilization required for efficient enzyme catalysis) [Bronckaers 2009b]
Substrates and products in Homo sapiens: initial velocity studies showed an intersecting pattern, consistent with substrate-enzyme-co-substrate complex formation, and a binding pattern indicating that the binding of the substrate interferes with the binding of the co-substrate and vice versa [Oh 2019]; thymine + 2-deoxy-alpha-D-ribose 1-phosphate <=> thymidine + phosphate [Oh 2019]; 2'-deoxyuridine + phosphate <=> uracil + 2-deoxy-alpha-D-ribose 1-phosphate [Oh 2018]; 5'-deoxy-5-fluorouridine + phosphate <=> 5-fluorouracil + 5-deoxy-alpha-D-ribose 1-phosphate [Oh 2018]; 5-fluoro-2'-deoxyuridine + phosphate <=> 5-fluorouracil + 2-deoxy-alpha-D-ribose 1-phosphate [Oh 2018]; 5-fluorouridine + phosphate <=> 5-fluorouracil + alpha-D-ribose 1-phosphate [Oh 2018]; substrate specificity, overview [Oh 2018]; uridine + phosphate <=> uracil + alpha-D-ribose 1-phosphate [Oh 2018]
Activators (+) in Homo sapiens: Urea (stimulates at low concentration, inhibits at high concentration, 4 M) [Zimmerman 1964b]; thymidine phosphorylase demonstrates differential expression depending on age, there is no remarkable difference in the mRNA and protein expression of thymidine phosphorylase due to the response in chemotherapy with TS-1 [Ogiuchi 2008]; cyclophosphamide (thymidine phosphorylase expression is upregulated after treatment with 600 mg/m2 cyclophosphamide) [Puglisi 2007]; doxorubicin (thymidine phosphorylase expression is upregulated after treatment with 60 mg/m2 doxorubicin) [Puglisi 2007]; epirubicin (thymidine phosphorylase expression is upregulated after treatment with 75 mg/m2 epirubicin) [Puglisi 2007]; paclitaxel (the expression of thymidine phosphorylase mRNA is up-regulated by the administration of paclitaxel (20 mg/kg)) [Sakurai 2008]; cyclophosphamide (induces thymidine phosphorylase expression) [Liekens 2007]; docetaxel (induces thymidine phosphorylase expression) [Liekens 2007]; interferon alpha (causes a rapid and transient increase of thymidine phosphorylase expression) [Liekens 2007]; interferon beta (causes a rapid and transient increase of thymidine phosphorylase expression) [Liekens 2007]; interferon gamma (causes a rapid and transient increase of thymidine phosphorylase expression) [Liekens 2007]; interleukin-1beta (the expression of tyhmidine phosphorylase mRNA is significantly increased by stimulation with interleukin-1beta) [Liekens 2007]; mitomycin C (induces thymidine phosphorylase expression) [Liekens 2007]; the enzymatic activity of thymidine phosphorylase is required for the activation of 5-fluorouracil prodrugs, the enzyme induces the expression of several matrix metalloproteinases, increases the levels of hypoxia-inducible factor 1alpha during in vitro hypoxia [Liekens 2007]; paclitaxel (induces thymidine phosphorylase expression) [Liekens 2007]; Tumor necrosis factor alpha (causes a rapid and transient increase of thymidine phosphorylase expression) [Liekens 2007]; no activation of protein expression by paclitaxel, therefore no increased haematotoxicity due to thymidine phosphorylase upregulation is expected from the combination of taxanes and capecitabine [Bartsch 2007]; interferon alpha2b (induces thymidine phosphorylase mRNA and protein expression in a dose-dependent manner) [Saif 2007a]; 50.4 Gy radiation in combination with capecitabine leads to elevated thymidine phosphorylase activity [Saif 2007a]; thymidine phosphorylase expression is not up-regulated after docetaxel treatment [Layman 2007]
Activators (+) in Homo sapiens: heterogeneous ribonucleoprotein K regulates thymidine phosphorylase mRNA stability [Chen 2008]; preoperative radiotherapy (cumulative dose of 45 Gy) and concomitant capecitabine (825 mg/m2) treatment induce 2.3fold increase of thymidine phosphorylase mRNA levels [Kocakova 2007]; interferon alpha [Bijnsdorp 2008]; Tumor necrosis factor alpha [Bijnsdorp 2008]; gliostatin has a role in regulating vascular endothelial growth factor [Tanikawa 2007]; capecitabine does not affect enzyme activity and expression [Loo 2009]; the enzyme is activated in several diseases, detailed overview [Bronckaers 2009b]; 2-deoxy-alpha-D-ribose 1-phosphate (dRib-1-P , a noncompetitive product inhibitor of the forward reaction, in the reverse reaction, dRib-1-P enhanced the binding of thymine) [Oh 2019]; thymine (thymine is a product activator, but becomes a substrate inhibitor at concentrations eight times higher than its Km. Competitive substrate inhibition at high concentration for the human liver TP) [Oh 2019]

References:
[Zimmerman 1964a] Zimmerman, M.; Seidenberg, J. Deoxyribosyl transfer. I. Thymidine phosphorylase and nucleoside deoxyribosyltransferase in normal and malignant tissues (1964), J. Biol. Chem., 239, 2618-2621.
[Sugata 1986] Sugata, S.; Kono, A.; Hara, Y.; Karube, Y.; Matsushima, Y. Partial purification of a thymidine phosphorylase from human gastric cancer (1986), Chem. Pharm. Bull., 34, 1219-1222.
[Zimmerman 1964b] Zimmerman, M. Deoxyribosyl transfer. II. Nucleoside:pyrimidine deoxyribosyltransferase activity of three partially purified thymidine phosphorylases (1964), J. Biol. Chem., 239, 2622-2627.
[Desgranges 1981] Desgranges, C.; Razaka, G.; Rabaud, M.; Bricaud, H. Catabolism of thymidine in human blood platelets: purification and properties of thymidine phosphorylase (1981), Biochim. Biophys. Acta, 654, 211-218.
[Kubilus 1978] Kubilus, J.; Lee, L.D.; Baden, H.P. Purification of thymidine phosphorylase from human amniochorion (1978), Biochim. Biophys. Acta, 527, 221-228.
[el Kouni 1993] el Kouni, M.H.; el Kouni, M.M.; Naguib, F.N. Differences in activities and substrate specificity of human and murine pyrimidine nucleoside phosphorylases: implications for chemotherapy with 5-fluoropyrimidines (1993), Cancer Res., 53, 3687-3693.
[Pizzorno 2002] Pizzorno, G.; Cao, D.; Leffert, J.J.; Russell, R.L.; Zhang, D.; Handschumacher, R.E. Homeostatic control of uridine and the role of uridine phosphorylase: a biological and clinical update (2002), Biochim. Biophys. Acta, 1587, 133-144.
[de Bruin 2003] de Bruin, M.; Smid, K.; Laan, A.C.; Noordhuis, P.; Fukushima, M.; Hoekman, K.; Pinedo, H.M.; Peters, G.J. Rapid disappearance of deoxyribose-1-phosphate in platelet derived endothelial cell growth factor/thymidine phosphorylase overexpressing cells (2003), Biochem. Biophys. Res. Commun., 301, 675-679.
[Finnis 1993] Finnis, C.; Dodsworth, N.; Pollitt, C.E.; Carr, G.; Sleep, D. Thymidine phosphorylase activity of platelet-derived endothelial cell growth factor is responsible for endothelial cell mitogenicity (1993), Eur. J. Biochem., 212, 201-210.
[Liu 1998] Liu, M.; Cao, D.; Russell, R.; Handschumacher, R.E.; Pizzorno, G. Expression, characterization, and detection of human uridine phosphorylase and identification of variant uridine phosphorolytic activity in selected human tumors (1998), Cancer Res., 58, 5418-5424.
[Miyadera 1995a] Miyadera, K.; Dohmae, N.; Takio, K.; Sumizawa, T.; Haraguchi, M.; Furukawa, T.; Yamada, Y.; Akiyama, S. Structural characterization of thymidine phosphorylase purified from human placenta (1995), Biochem. Biophys. Res. Commun., 212, 1040-1045.
[Sumizawa 1993] Sumizawa, T.; Furukawa, T.; Haraguchi, M.; Yoshimura, A.; Takeyasu, A.; Ishizawa, M.; Yamada, Y.; Akiyama, S. Thymidine phosphorylase activity associated with platelet-derived endothelial cell growth factor (1993), J. Biochem., 114, 9-14.
[Klein 2001] Klein, R.S.; Lenzi, M.; Lim, T.H.; Hotchkiss, K.A.; Wilson, P.; Schwartz, E.L. Novel 6-substituted uracil analogs as inhibitors of the angiogenic actions of thymidine phosphorylase (2001), Biochem. Pharmacol., 62, 1257-1263.
[Focher 2001] Focher, F.; Spadari, S. Thymidine phosphorylase: a two-face janus in anticancer chemotherapy (2001), Curr. Cancer Drug Targets, 1, 141-153.
[Yang 2002] Yang, Q.; Yoshimura, G.; Mori, I.; Sakurai, T.; Kakudo, K. Thymidine phosphorylase and breast carcinoma (2002), Anticancer Res., 22, 2355-2360.
[Akiyama 2004] Akiyama, S.; Furukawa, T.; Sumizawa, T.; Takebayashi, Y.; Nakajima, Y.; Shimaoka, S.; Haraguchi, M. The role of thymidine phosphorylase, an angiogenic enzyme, in tumor progression (2004), Cancer Sci., 95, 851-857.
[Miszczak-Zaborska 2004] Miszczak-Zaborska, E.; Wojcik-Krowiranda, K.; Kubiak, R.; Bienkiewicz, A.; Bartkowiak, J. The activity of thymidine phosphorylase as a new ovarian tumor marker (2004), Gynecol. Oncol., 94, 86-92.
[Liekens 2004] Liekens, S.; Hernandez, A.I.; Ribatti, D.; De Clercq, E.; Camarasa, M.J.; Perez-Perez, M.J.; Balzarini, J. The nucleoside derivative 5'-O-trityl-inosine (KIN59)suppresses thymidine phosphorylase-triggered angiogenesis via a noncompetitive mechanism of action (2004), J. Biol. Chem., 279, 29598-29605.
[Reigan 2005] Reigan, P.; Edwards, P.N.; Gbaj, A.; Cole, C.; Barry, S.T.; Page, K.M.; Ashton, S.E.; Luke, R.W.; Douglas, K.T.; Stratford, I.J.; Jaffar, M.; Bryce, R.A.; Freeman, S. Aminoimidazolylmethyluracil analogues as potent inhibitors of thymidine phosphorylase and their bioreductive nitroimidazolyl prodrugs (2005), J. Med. Chem., 48, 392-402.
[El Omari 2006] El Omari, K.; Bronckaers, A.; Liekens, S.; Perez-Perez, M.J.; Balzarini, J.; Stammers, D.K. Structural basis for non-competitive product inhibition in human thymidine phosphorylase: implications for drug design (2006), Biochem. J., 399, 199-204.
[Jeung 2006] Jeung, H.C.; Che, X.F.; Haraguchi, M.; Zhao, H.Y.; Furukawa, T.; Gotanda, T.; Zheng, C.L.; Tsuneyoshi, K.; Sumizawa, T.; Roh, J.K.; Akiyama, S. Protection against DNA damage-induced apoptosis by the angiogenic factor thymidine phosphorylase (2006), FEBS Lett., 580, 1294-1302.
[Temmink 2006] Temmink, O.H.; de Bruin, M.; Laan, A.C.; Turksma, A.W.; Cricca, S.; Masterson, A.J.; Noordhuis, P.; Peters, G.J. The role of thymidine phosphorylase and uridine phosphorylase in (fluoro)pyrimidine metabolism in peripheral blood mononuclear cells (2006), Int. J. Biochem. Cell Biol., 38, 1759-1765.
[Temmink 2007] Temmink, O.H.; de Bruin, M.; Turksma, A.W.; Cricca, S.; Laan, A.C.; Peters, G.J. Activity and substrate specificity of pyrimidine phosphorylases and their role in fluoropyrimidine sensitivity in colon cancer cell lines (2007), Int. J. Biochem. Cell Biol., 39, 565-575.
[van Kuilenburg 2005] van Kuilenburg, A.B.; Zoetekouw, L. Determination of thymidine phosphorylase activity by a non-radiochemical assay using reversed-phase high-performance liquid chromatography (2005), J. Chromatogr. B, 820, 271-275.
[Edwards 2006] Edwards, P.N. A kinetic, modeling and mechanistic re-analysis of thymidine phosphorylase and some related enzymes (2006), J. Enzyme Inhib. Med. Chem., 21, 483-499.
[McNally 2007] McNally, V.A.; Rajabi, M.; Gbaj, A.; Stratford, I.J.; Edwards, P.N.; Douglas, K.T.; Bryce, R.A.; Jaffar, M.; Freeman, S. Design, synthesis and enzymatic evaluation of 6-bridged imidazolyluracil derivatives as inhibitors of human thymidine phosphorylase (2007), J. Pharm. Pharmacol., 59, 537-547.
[Liekens 2006] Liekens, S.; Balzarini, J.; Hernandez, A.I.; De Clercq, E.; Priego, E.M.; Camarasa, M.J.; Perez-Perez, M.J. Thymidine phosphorylase is noncompetitively inhibited by 5-O-trityl-inosine (KIN59) and related compounds (2006), Nucleosides Nucleotides Nucleic Acids, 25, 975-980.
[Oberemm 2005] Oberemm, A.; Meckert, C.; Brandenburger, L.; Herzig, A.; Lindner, Y.; Kalenberg, K.; Krause, E.; Ittrich, C.; Kopp-Schneider, A.; Stahlmann, R.; Richter-Reichhelm, H.; Gundert-Remy, U. Differential signatures of protein expression in marmoset liver and thymus induced by single-dose TCDD treatment (2005), Toxicology, 206, 33-48.
[Ogiuchi 2008] Ogiuchi, Y.; Maruoka, Y.; Ando, T.; Kobayashi, M.; Ogiuchi, H. Thymidylate synthase, thymidine phosphorylase and orotate phosphoribosyl transferase levels as predictive factors of chemotherapy in oral squamous cell carcinoma (2008), Acta Histochem. Cytochem., 41, 39-46.
[Ijuin 2007] Ijuin, T.; Nibu, K.; Doi, K.; Inoue, H.; Saitoh, M.; Ohtsuki, N.; Makino, K.; Amatsu, M. Thymidine phosphorylase mRNA level predicts survival of patients with advanced oropharyngeal cancer (2007), Acta Otolaryngol., 127, 305-311.
[Puglisi 2008] Puglisi, F.; Cardellino, G.G.; Crivellari, D.; Di Loreto, C.; Magri, M.D.; Minisini, A.M.; Mansutti, M.; Andreetta, C.; Russo, S.; Lombardi, D.; Perin, T.; Damante, G.; Veronesi, A. Thymidine phosphorylase expression is associated with time to progression in patients receiving low-dose, docetaxel-modulated capecitabine for metastatic breast cancer (2008), Ann. Oncol., 19, 1541-1546.
[Soong 2008] Soong, R.; Shah, N.; Salto-Tellez, M.; Tai, B.C.; Soo, R.A.; Han, H.C.; Ng, S.S.; Tan, W.L.; Zeps, N.; Joseph, D.; Diasio, R.B.; Iacopetta, B. Prognostic significance of thymidylate synthase, dihydropyrimidine dehydrogenase and thymidine phosphorylase protein expression in colorectal cancer patients treated with or without 5-fluorouracil-based chemotherapy (2008), Ann. Oncol., 19, 915-919.
[Andreetta 2008] Andreetta, C.; Puppin, C.; Minisini, A.; Valent, F.; Pegolo, E.; Damante, G.; Di Loreto, C.; Pizzolitto, S.; Pandolfi, M.; Fasola, G.; Piga, A.; Puglisi, F. Thymidine phosphorylase expression and benefit from capecitabine in patients with advanced breast cancer (2008), Ann. Oncol., 20, 265-271.
[Puglisi 2007] Puglisi, F.; Andreetta, C.; Valent, F.; Minisini, A.M.; Rijavec, E.; Russo, S.; Mansutti, M.; Cardellino, G.; Pizzolitto, S.; Di Loreto, C. Anthracyclines and taxanes induce the upregulation of thymidine phosphorylase in breast cancer cells (2007), Anticancer Drugs, 18, 883-888.
[Sakurai 2008] Sakurai, Y.; Yoshida, I.; Kamoshida, S.; Inaba, K.; Isogaki, J.; Komori, Y.; Uyama, I.; Tsutsumi, Y. Changes of gene expression of thymidine phosphorylase, thymidylate synthase, dihydropyrimidine dehydrogenase after the administration of 5-deoxy-5-fluorouridine, paclitaxel and its combination in human gastric cancer xenografts (2008), Anticancer Res., 28, 1593-1602.
[Ikeda 2008] Ikeda, R.; Tajitsu, Y.; Iwashita, K.; Che, X.F.; Yoshida, K.; Ushiyama, M.; Furukawa, T.; Komatsu, M.; Yamaguchi, T.; Shibayama, Y.; Yamamoto, M.; Zhao, H.Y.; Arima, J.; Takeda, Y.; Akiyama, S.; Yamada, K. Thymidine phosphorylase inhibits the expression of proapoptotic protein BNIP3 (2008), Biochem. Biophys. Res. Commun., 370, 220-224.
[Liekens 2007] Liekens, S.; Bronckaers, A.; Perez-Perez, M.J.; Balzarini, J. Targeting platelet-derived endothelial cell growth factor/thymidine phosphorylase for cancer therapy (2007), Biochem. Pharmacol., 74, 1555-1567.
[Pomeisl 2008a] Pomeisl, K.; Holy, A.; Votruba, I.; Pohl, R. Syntheses of N3-substituted thymine acyclic nucleoside phosphonates and a comparison of their inhibitory effect towards thymidine phosphorylase (2008), Bioorg. Med. Chem. Lett., 18, 1364-1367.
[Bartsch 2007] Bartsch, R.; Steger, G.G.; Forstner, B.; Wenzel, C.; Pluschnig, U.; Rizovski, B.; Altorjai, G.; Zielinski, C.C.; Mader, R.M. Expression of thymidine phosphorylase in peripheral blood cells of breast cancer patients is not increased by paclitaxel (2007), BMC Clin. Pharmacol., 7, 7-7.
[Graham-Cole 2007] Graham-Cole, C.L.; Thomas, H.D.; Taylor, G.A.; Newell, D.R.; Melton, R.G.; Hesp, R.; Boddy, A.V. An evaluation of thymidine phosphorylase as a means of preventing thymidine rescue from the thymidylate synthase inhibitor raltitrexed (2007), Cancer Chemother. Pharmacol., 59, 197-206.
[Guarcello 2008] Guarcello, V.; Blanquicett, C.; Naguib, F.N.; El Kouni, M.H. Suppression of thymidine phosphorylase expression by promoter methylation in human cancer cells lacking enzyme activity (2008), Cancer Chemother. Pharmacol., 62, 85-96.
[Saif 2007a] Saif, M.W.; Black, G.; Roy, S.; Bell, D.; Russo, S.; Eloubeidi, M.A.; Steg, A.; Johnson, M.R.; Zelterman, D.; Diasio, R.B. Phase II study of capecitabine with concomitant radiotherapy for patients with locally advanced pancreatic cancer: up-regulation of thymidine phosphorylase (2007), Cancer J., 13, 247-256.
[Layman 2007] Layman, R.M.; Thomas, D.G.; Griffith, K.A.; Smerage, J.B.; Helvie, M.A.; Roubidoux, M.A.; Diehl, K.M.; Newman, L.A.; Sabel, M.S.; Hayman, J.A.; Pierce, L.J.; Hayes, D.F.; Schott, A.F. Neoadjuvant docetaxel and capecitabine and the use of thymidine phosphorylase as a predictive biomarker in breast cancer (2007), Clin. Cancer Res., 13, 4092-4097.
[Chen 2008] Chen, L.C.; Hsueh, C.; Tsang, N.M.; Liang, Y.; Chang, K.P.; Hao, S.P.; Yu, J.S.; Chang, Y.S. Heterogeneous ribonucleoprotein K and thymidine phosphorylase are independent prognostic and therapeutic markers for nasopharyngeal carcinoma (2008), Clin. Cancer Res., 14, 3807-3813.
[Reigan 2008] Reigan, P.; Gbaj, A.; Stratford, I.J.; Bryce, R.A.; Freeman, S. Xanthine oxidase-activated prodrugs of thymidine phosphorylase inhibitors (2008), Eur. J. Med. Chem., 43, 1248-1260.
[Stoebner 2008] Stoebner, P.E.; Le Gallic, L.; Berthe, M.L.; Boulle, N.; Lallemant, B.; Marque, M.; Gaspard, C.; Delfour, C.; Lavabre-Bertrand, T.; Martinez, J.; Meunier, L. Decreased expression of thymidine phosphorylase/platelet-derived endothelial cell growth factor in basal cell carcinomas (2008), Exp. Dermatol., 17, 908-915.
[Kobayashi 2007] Kobayashi, Y.; Wada, Y.; Ohara, T.; Okuda, Y.; Suzuki, N.; Hasegawa, K.; Kiguchi, K.; Ishizuka, B. Enzymatic activities of uridine and thymidine phosphorylase in normal and cancerous uterine cervical tissues (2007), Hum. Cell, 20, 107-110.
[Miyake 2007] Miyake, K.; Imura, S.; Yoshizumi, T.; Ikemoto, T.; Morine, Y.; Shimada, M. Role of thymidine phosphorylase and orotate phosphoribosyltransferase mRNA expression and its ratio to dihydropyrimidine dehydrogenase in the prognosis and clinicopathological features of patients with pancreatic cancer (2007), Int. J. Clin. Oncol., 12, 111-119.
[Ranieri 2007] Ranieri, G.; Grammatica, L.; Patruno, R.; Zito, A.F.; Valerio, P.; Iacobellis, S.; Gadaleta, C.; Gasparini, G.; Ribatti, D. A possible role of thymidine phosphorylase expression and 5-fluorouracil increased sensitivity in oropharyngeal cancer patients (2007), J. Cell. Mol. Med., 11, 362-368.
[Nencka 2007] Nencka, R.; Votruba, I.; Hrebabecky, H.; Jansa, P.; Tloustova, E.; Horska, K.; Masojidkova, M.; Holy, A. Discovery of 5-substituted-6-chlorouracils as efficient inhibitors of human thymidine phosphorylase (2007), J. Med. Chem., 50, 6016-6023.
[Gunningham 2007] Gunningham, S.P.; Currie, M.J.; Morrin, H.R.; Tan, E.Y.; Turley, H.; Dachs, G.U.; Watson, A.I.; Frampton, C.; Robinson, B.A.; Fox, S.B. The angiogenic factor thymidine phosphorylase up-regulates the cell adhesion molecule P-selectin in human vascular endothelial cells and is associated with P-selectin expression in breast cancers (2007), J. Pathol., 212, 335-344.
[Kocakova 2007] Kocakova, I.; Svoboda, M.; Kubosova, K.; Chrenko, V.; Roubalova, E.; Krejci, E.; Sefr, R.; Slampa, P.; Frgala, T.; Zaloudik, J. Preoperative radiotherapy and concomitant capecitabine treatment induce thymidylate synthase and thymidine phosphorylase mRNAs in rectal carcinoma (2007), Neoplasma, 54, 447-453.
[Mazurek 2008] Mazurek, A.; Kuc, P.; Mazurek-Wadolkowska, E.; Laudanski, T. A role of thymidine phosphorylase and P53 tissue protein expression in biology of endometrial cancer (2008), Neoplasma, 55, 261-265.
[Grierson 2007] Grierson, J.R.; Brockenbrough, J.S.; Rasey, J.S.; Wiens, L.W.; Schwartz, J.L.; Jordan, R.; Vesselle, H. Evaluation of 5-deoxy-5-[F-18]fluorothymidine as a tracer of intracellular thymidine phosphorylase activity (2007), Nucl. Med. Biol., 34, 471-478.
[Pomeisl 2008b] Pomeisl, K.; Holy, A.; Votruba, I. Pyrimidine acyclic nucleoside phosphonates and phosphorylated analogs. Part 2. Syntheses and investigation of their inhibitory effects towards human thymidine phosphorylase (2008), Nucleic Acids Symp. Ser., 52, 657-658.
[Panova 2008a] Panova, N.; Kosiova, I.; Petrova, M.; Vanek, V.; Liboska, R.; Kovackova, S.; Kocalka, P.; Kralikova, S.; Tocik, Z.; Pav, O.; Paces, O.; Rejman, D.; Rosenberg, I. Nucleoside phosphonic acids in thymidine phosphorylase inhibition: structure-activity relationship (2008), Nucleic Acids Symp. Ser., 52, 665-666.
[Bijnsdorp 2008] Bijnsdorp, I.V.; de Bruin, M.; Laan, A.C.; Fukushima, M.; Peters, G.J. The role of platelet-derived endothelial cell growth factor/thymidine phosphorylase in tumor behavior (2008), Nucleosides Nucleotides Nucleic Acids, 27, 681-691.
[Tanikawa 2007] Tanikawa, T.; Waguri-Nagaya, Y.; Kusabe, T.; Aoyama, M.; Asai, K.; Otsuka, T. Gliostatin/thymidine phosphorylase-regulated vascular endothelial growth-factor production in human fibroblast-like synoviocytes (2007), Rheumatol. Int., 27, 553-559.
[Saif 2007b] Saif, M.W.; Juneja, V.; Black, G.; Thronton, J.; Johnson, M.R.; Diasio, R.B. Palmar-plantar erythrodysesthesia in patients receiving capecitabine and intratumor thymidine phosphorylase and dihydropyrimidine dehydrogenase: is there a pharmacologic explanation? (2007), Support. Cancer Ther., 4, 211-218.
[Hua 2007] Hua, D.; Huang, Z.H.; Mao, Y.; Deng, J.Z. Thymidylate synthase and thymidine phosphorylase gene expression as predictive parameters for the efficacy of 5-fluorouracil-based adjuvant chemotherapy for gastric cancer (2007), World J. Gastroenterol., 13, 5030-5034.
[Fujimoto 2007] Fujimoto, K.; Matsumura, Y.; Tani, Y.; Ozono, S.; Hirao, Y.; Okajima, E. Tissue levels of pyrimidine nucleoside phosphorylase activity in human and rodent bladder cancer and normal bladder tissue (2007), Int. J. Urol., 14, 754-759.
[Nakajima 2009] Nakajima, Y.; Madhyastha, R.; Maruyama, M. 2-Deoxy-D-ribose, a downstream mediator of thymidine phosphorylase, regulates tumor angiogenesis and progression (2009), Anticancer Agents Med. Chem., 9, 239-245.
[Loo 2009] Loo, W.T.; Chow, L.W.; Suzuki, T.; Ono, K.; Ishida, T.; Hirakawa, H.; Ohuchi, N.; Sasano, H. Expression of thymidine phosphorylase and dihydropyrimidine dehydrogenase in human breast carcinoma cells and tissues (2009), Anticancer Res., 29, 2525-2530.
[Mitsiki 2009] Mitsiki, E.; Papageorgiou, A.C.; Iyer, S.; Thiyagarajan, N.; Prior, S.H.; Sleep, D.; Finnis, C.; Acharya, K.R. Structures of native human thymidine phosphorylase and in complex with 5-iodouracil (2009), Biochem. Biophys. Res. Commun., 386, 666-670.
[Bronckaers 2009a] Bronckaers, A.; Aguado, L.; Negri, A.; Camarasa, M.J.; Balzarini, J.; Perez-Perez, M.J.; Gago, F.; Liekens, S. Identification of aspartic acid-203 in human thymidine phosphorylase as an important residue for both catalysis and non-competitive inhibition by the small molecule crystallization chaperone 5'-O-tritylinosine (KIN59) (2009), Biochem. Pharmacol., 78, 231-240.
[Jain 2010] Jain, H.V.; Rasheed, R.; Kalman, T.I. The role of phosphate in the action of thymidine phosphorylase inhibitors: implications for the catalytic mechanism (2010), Bioorg. Med. Chem. Lett., 20, 1648-1651.
[Pula 2009] Pula, G.; Mayr, U.; Evans, C.; Prokopi, M.; Vara, D.S.; Yin, X.; Astroulakis, Z.; Xiao, Q.; Hill, J.; Xu, Q.; Mayr, M. Proteomics identifies thymidine phosphorylase as a key regulator of the angiogenic potential of colony-forming units and endothelial progenitor cell cultures (2009), Circ. Res., 104, 32-40.
[Birck 2009] Birck, M.; Clinch, K.; Gainsford, G.; Schramm, V.; Tyler, P. Syntheses of 5-chlorouracils/thymines with 1-[phosphono(methyl/difluoromethyl)]-1,2-unsaturated-moiety-substituted methyl groups at N(1) and human thymidine phosphorylase inhibitory activity (2009), Helv. Chim. Acta, 92, 823-838.
[Miszczak-Zaborska 2008] Miszczak-Zaborska, E.; Kubiak, R.; Bienkiewicz, A.; Bartkowiak, J. The cytosol activity of thymidine phosphorylase in endometrial cancer (2008), J. Exp. Clin. Cancer Res., 27, 64.
[Bakker 2010] Bakker, J.A.; Schlesser, P.; Smeets, H.J.; Francois, B.; Bierau, J. Biochemical abnormalities in a patient with thymidine phosphorylase deficiency with fatal outcome (2010), J. Inherit. Metab. Dis., 33, S139-143.
[Bronckaers 2009b] Bronckaers, A.; Gago, F.; Balzarini, J.; Liekens, S. The dual role of thymidine phosphorylase in cancer development and chemotherapy (2009), Med. Res. Rev., 29, 903-953.
[Ko 2014] Ko, J.C.; Chiu, H.C.; Syu, J.J.; Jian, Y.J.; Chen, C.Y.; Jian, Y.T.; Huang, Y.J.; Wo, T.Y.; Lin, Y.W. Tamoxifen enhances erlotinib-induced cytotoxicity through down-regulating AKT-mediated thymidine phosphorylase expression in human non-small-cell lung cancer cells (2014), Biochem. Pharmacol., 88, 119-127.
[Bera 2013] Bera, H.; Dolzhenko, A.V.; Sun, L.; Dutta Gupta, S.; Chui, W.K. Synthesis and in vitro evaluation of 1,2,4-triazolo[1,5-a][1,3,5]triazine derivatives as thymidine phosphorylase inhibitors (2013), Chem. Biol. Drug Des., 82, 351-360.
[Deves 2014] Deves, C.; Rostirolla, D.C.; Martinelli, L.K.; Bizarro, C.V.; Santos, D.S.; Basso, L.A. The kinetic mechanism of human thymidine phosphorylase - a molecular target for cancer drug development (2014), Mol. Biosyst., 10, 592-604.
[Bajaj 2018] Bajaj, S.; Roy, P.P.; Singh, J. Synthesis, thymidine phosphorylase inhibitory and computational study of novel 1,3,4-oxadiazole-2-thione derivatives as potential anticancer agents (2018), Comput. Biol. Chem., 76, 151-160 .
[Bera 2016] Bera, H.; Chigurupati, S. Recent discovery of non-nucleobase thymidine phosphorylase inhibitors targeting cancer (2016), Eur. J. Med. Chem., 124, 992-1003 .
[Zhao 2018] Zhao, S.; Li, K.; Jin, Y.; Lin, J. Synthesis and biological evaluation of novel 1-(aryl-aldehyde-oxime)uracil derivatives as a new class of thymidine phosphorylase inhibitors (2018), Eur. J. Med. Chem., 144, 41-51 .
[Tampellini 2018] Tampellini, M.; Bironzo, P.; Di Maio, M.; Scagliotti, G.V. Thymidine phosphorylase the unforeseen driver in colorectal cancer treatment? (2018), Future Oncol., 14, 1223-1231 .
[Oh 2019] Oh, T.; El Kouni, M.H. Kinetics mechanism and regulation of native human hepatic thymidine phosphorylase (2019), Int. J. Biochem. Cell Biol., 110, 122-129 .
[de Moura Sperotto 2019] de Moura Sperotto, N.D.; Deves Roth, C.; Rodrigues-Junior, V.S.; Ev Neves, C.; Reisdorfer Paula, F.; da Silva Dadda, A.; Bergo, P.; Freitas de Freitas, T.; Souza Macchi, F.; Moura, S.; Duarte de Souza, A.P.; Campos, M.M.; Valim Bizarro, C.; Santos, D.S.; Basso, L.A.; Machado, P. Design of novel inhibitors of human thymidine phosphorylase synthesis, enzyme inhibition, in vitro toxicity, and impact on human glioblastoma cancer (2019), J. Med. Chem., 62, 1231-1245 .
[Oh 2018] Oh, T.; El Kouni, M.H. Distinct substrate specificity and physicochemical characterization of native human hepatic thymidine phosphorylase (2018), PLoS ONE, 13, e0202826 .
[Zaman 2019b] Zaman, K.; Rahim, F.; Taha, M.; Wadood, A.; Shah, S.A.A.; Ahmed, Q.U.; Zakaria, Z.A. Synthesis of new isoquinoline-base-oxadiazole derivatives as potent inhibitors of thymidine phosphorylase and molecular docking study (2019), Sci. Rep., 9, 16015 .
[Bajaj 2021] Bajaj, S.; Kumar, M.S.; Tinwala, H.; Yc, M. Design, synthesis, modelling studies and biological evaluation of 1,3,4-oxadiazole derivatives as potent anticancer agents targeting thymidine phosphorylase enzyme (2021), Bioorg. Chem., 111, 104873.
[Li 2020] Li, S.; Yang, H.; Li, K.; Fan, G.; Deng, L.; Xu, C. Thymidine phosphorylase promotes angiogenesis and tumour growth in intrahepatic cholangiocarcinoma (2020), Cell Biochem. Funct., 38, 743-752.
[Li 2021] Li, W.; Yue, H. Thymidine phosphorylase is increased in COVID-19 patients in an acuity-dependent manner (2021), Front. Med., 8, 653773.